Reaction: tRNA(Ala) hypoxanthine + NH4(+) = tRNA adenine + H2O
Not balanced or not checked.
Compounds:
- tRNA(Ala) hypoxanthine (MNXM1100308; seedM:cpd31113), C20H29N4O20P3*2, charge 0, SMILES [*][C@@H]1O[C@H](COP(=O)(O)O[C@H]2[C@@H](O)[C@H](N3C=NC4=C3N=CNC4=O)O[C@@H]2COP(=O)(O)O[C@H]2[C@@H](O)[C@H]([*])O[C@@H]2COP(=O)(O)O)[C@@H](O)[C@H]1O
- NH4(+) (MNXM729302; chebi:28938), H4N, charge 1, SMILES [H][N+]([H])([H])[H]
- tRNA adenine (MNXM740274; seedM:cpd17469)
- H2O (WATER; mnx:WATER), H2O, charge 0, SMILES [H]O[H]

The same reaction in each source database:
- ModelSEED: H2O + H+ + tRNA adenine = NH3 + tRNA(Ala) hypoxanthine

Names: tRNA(Ala)-adenine37 aminohydrolase; tRNA(Ala)(adenine(37)) deaminase
EC numbers: 3.5.4.34 (tRNA(Ala)(adenine(37)) deaminase)
Source identifiers: ModelSEED rxn40090
MetaNetX MNXR183322
